YLR326W (SGD:S000004318)
GO-CAM causal activity model. Organism: Saccharomyces cerevisiae S288C.

Annotated activities:
- YLR326W has no recorded biological process [no data found: GO_REF:0000015]
- YLR326W has no recorded molecular function [no data found: GO_REF:0000015]
Other statements:
- YLR326W (located in cell periphery) [high throughput direct assay: PMID 26928762]